L-tryptophan degradation via pyruvate pathway in Escherichia coli O127:H6 (strain E2348/69 / EPEC)

Class: Amino-acid degradation

Sub-pathway: indole and pyruvate from L-tryptophan
Step 1 of 1: Tryptophanase, gene tnaA (E2348C_4019), UniProt B7UMH5, EC 4.1.99.1
  L-tryptophan + H2O = indole + pyruvate + NH4(+) [RHEA:19553]
  Cofactors: pyridoxal 5'-phosphate
  Evidence for the pathway: by sequence model
